PELI3 (pellino homolog 3 (Drosophila))
Signalling relations curated in SPIKE. Organism: Homo sapiens.

- Interacts with: MAP3K14 (Y2H) [PMID 17145710]; IRAK1 (Y2H) [PMID 16884718, 17145710]; TRAF6 (Y2H) [PMID 17145710]; MAP3K7 (Y2H) [PMID 17145710]